entpd1 (ZFIN:ZDB-GENE-040801-58)
GO-CAM causal activity model. Organism: Danio rerio.

Annotated activities:
- entpd1 acts causally upstream of or within response to ethanol [direct assay: PMID 17698255]
- entpd1 acts causally upstream of or within response to copper ion [direct assay: PMID 17499414]
- entpd1 acts causally upstream of or within cellular response to methanol [direct assay: PMID 16806813]